A KEGG ortholog group

This ortholog is 4-vinylphenol O-methyltransferase.
KEGG ortholog K29105
EC: 2.1.1.407
